# lipoyl-AMP:Nepsilon-lysine lipoyltransferase / lipoyl(octanoyl) transferase
KEGG ortholog K23763
Symbol: lipL2, lplA2
EC: 2.3.1.181

Reactions catalysed
- Octanoyl-[acp] + Lipoyl-carrier protein E2 <=> [Lipoyl-carrier protein E2]-N6-octanoyl-L-lysine + Acyl-carrier protein (R12427)
- Dihydrolipoyl-AMP + Lipoyl-carrier protein E2 <=> Enzyme N6-(lipoyl)lysine + AMP + 2 H+ (R12435)

Pathways
- Lipoic acid metabolism (map00785)
- Metabolic pathways (map01100)
- Biosynthesis of cofactors (map01240)

Functional classification
- Enzymes > 2. Transferases > 2.3  Acyltransferases > 2.3.1  Transferring groups other than aminoacyl groups > 2.3.1.181  lipoyl(octanoyl) transferase

Cross-references
- GO: 0033819

References
- Allary M et al. Scavenging of the cofactor lipoate is essential for the survival of the malaria parasite Plasmodium falciparum. Mol Microbiol 63:1331-44 (2007) doi:10.1111/j.1365-2958.2007.05592.x
- Afanador GA et al. A novel lipoate attachment enzyme is shared by Plasmodium and Chlamydia species. Mol Microbiol 106:439-451 (2017) doi:10.1111/mmi.13776
